# SMAD3-cSKI-SIN3A-HDAC1 complex

Organism: Homo sapiens
Source: CORUM
Cell line: COS-7 cells
Purification: anti tag coimmunoprecipitation
Reference: PMID 10575014

Subunits (4):
- SIN3A (SIN3 transcription regulator family member A): Paired amphipathic helix protein Sin3a
- SMAD3 (SMAD family member 3): Mothers against decapentaplegic homolog 3
- SKI (SKI proto-oncogene): Ski oncogene
- HDAC1 (histone deacetylase 1): Histone deacetylase 1

Functions: DNA binding; nucleus; DNA topological change; protein deacetylation; negative regulation of DNA-templated transcription; chromosome organization
